Pathway figure: Immune cells in cardiac homeostasis and disease: emerging insights from novel technologies
Paper: Immune cells in cardiac homeostasis and disease: emerging insights from novel technologies. Sabine Steffens, et al. Eur Heart J. 2022 Apr 21;43(16):1533-1541. PMC9020986, F4
Automatic matches of the figure's words to Homo sapiens gene names (unchecked): CCR2, TIMD4, IL2, GATA6, CCR7

Caption: New insights into immune cell functions and phenotypes in ischaemic cardiac injury. (1) Cardiac macrophages in the healthy heart are mostly CCR2– and of foetal origin, as opposed to monocyte-derived CCR2 expressing macrophages, which infiltrate the heart after MI. Ischaemic injury reduces CCR2– TIMD4+ and TIMD4– resident macrophage abundance, whereas CCR2+ monocyte-derived macrophages expand and adopt heterogeneous phenotypes within infarcted tissue. (2) The cGAS-STING signalling pathway is activated in CCR2+ macrophages by extracellular DNA released from dying cells, thereby promoting an IRF3-dependent type I IFN release and monocyte recruitment. (3) Engulfment of dying cells by macrophages within the infarcted myocardium results in elevated macrophage fatty acid content, which stimulates mitochondrial respiration. This metabolic signalling pathway promotes an anti-inflammatory macrophage response during wound healing after MI. (4) The different post-MI healing stages are also accompanied by diverse neutrophil subsets, with an aged neutrophil phenotype accumulating in the circulation over time. Conversely, heart infiltrating neutrophils acquire a high expression level of the surface lectin SiglecF, resembling an activated phenotype previously observed in cancer. (5) Basophil-derived IL4 and IL14 production plays an essential role in the infarcted heart, by balancing the ratio of proinflammatory monocytes to reparative Ly6Clo macrophages. (6) A new macrophage phenotype expressing GATA6 has been identified in the pericardial cavity fluid, which is recruited to the heart in response to MI and plays a protective role by preventing excessive cardiac fibrosis. (7) The pericardial adipose tissue contains lymphoid clusters [fat-associated lymphoid clusters (FALCs)], which expand after MI. Activated dendritic cells migrate from the infarcted myocardium to pericardial adipose tissue FALCs and induce B and T cell proliferation. (8) Moreover, an increasing number of patrolling Ly6Clo monocytes, which express PDL1, interacts with T cells within pericardial FALCs and induces their apoptosis, possibly as an inhibitory mechanism to prevent sustained lymphocyte activation. (9) IL2 promotes ILC2 expansion in the circulation and the pericardial adipose tissue after MI, and is associated with an improved cardiac function, while genetic depletion of ILC2s worsened cardiac recovery post-MI. (10) An innate-like B cell subset within pericardial FALCs expresses high amounts of GM-CSF in response to MI, which induces IL23 and IL17 cytokine release by other pericardial immune cells. (11) The systemic cytokine increase triggers the production of the granulocytic factor G-CSF, which, in turn promotes de novo production of neutrophils in the bone marrow, thereby maintaining the neutrophil supply to the ischaemic heart.
